MNXR170159: reaction in the MetaNetX namespace

Reaction: D-glucose 6-phosphate (MNXM1364111) + TDP-alpha-D-glucose (MNXM745366) = H(+) (MNXM1) + alpha,alpha-trehalose 6-phosphate (MNXM448) + 5-methyl-UDP (MNXM83408)
Mass and charge balanced.

The same reaction in each source database:
- Rhea 53888: TDP-alpha-D-glucose + D-glucose 6-phosphate = 5-methyl-UDP + alpha,alpha-trehalose 6-phosphate + H(+)
